Organism: Homo sapiens
Source: HPA subcellular, additional location

Members (15):
1. AGPAT4, ANKRD31, CDK5RAP3, CLN6, DLK2, E2F5, GALNT5, GLI3, INKA2, MYLK4, RGS6, SOX15, TACSTD2, TMEM108, ZNF691

Category: Nucleoli;Vesicles